Pathway: lipopolysaccharide biosynthesis
Organism: Syntrophus aciditrophicus (strain SB)

Class: Bacterial outer membrane biogenesis

Member: 3-deoxy-manno-octulosonate cytidylyltransferase, gene kdsB (SYNAS_31640), UniProt Q2LY80, EC 2.7.7.38
  3-deoxy-alpha-D-manno-oct-2-ulosonate + CTP = CMP-3-deoxy-beta-D-manno-octulosonate + diphosphate [RHEA:23448]
  Location: Cytoplasm
  Evidence for the pathway: by sequence model
